Organism: Homo sapiens
Location: Cell membrane; Single-pass type I membrane protein
General function: Involved in calcium ion binding
Specific function: Cadherins are calcium dependent cell adhesion proteins. They preferentially interact with themselves in a homophilic manner in connecting cells; cadherins may thus contribute to the sorting of heterogeneous cell types
Domains: Cadherin (PF00028), Cadherin_C (PF01049)

Associated metabolites
Calcium

Gene Ontology
Component: cell part; membrane; plasma membrane
Function: ion binding; cation binding; metal ion binding; binding; calcium ion binding
Process: cellular process; cell adhesion; cell-cell adhesion; homophilic cell adhesion

References
PMID 15489334, PMID 16959974, PMID 10995570

Protein: Cadherin-20 (gene CDH20, UniProt Q9HBT6, HMDBP07512, locus 18q21.33)